A compound

Properties
  Formula: C6H8O6
  Exact mass: 176.0321
  Mol weight: 176.12

Reactions
  this compound + H2O <=> D-Glucuronate (R01483, EC 3.1.1.19)
  this compound + NAD+ + 2 H2O <=> D-Glucarate + NADH + H+ (R02957, EC 1.2.1.3)
  L-Gulono-1,4-lactone + NADP+ <=> this compound + NADPH + H+ (R03183, EC 1.1.1.20)

Pathways
  Ascorbate and aldarate metabolism (map00053)
  Metabolic pathways (map01100)

This compound is D-Glucuronolactone.
KEGG compound C02670
Also called: Glucurone; D-Glucurono-3,6-lactone; D-Glucurone

Comment
  Same as: D01800

Cross-references
  CAS: 32449-92-6
  PubChem: 5641
  ChEBI: 18268
  J-GLOBAL: J3.805I
